Pathway: peptidyl-diphthamide biosynthesis
Organism: Archaeoglobus fulgidus (strain ATCC 49558 / DSM 4304 / JCM 9628 / NBRC 100126 / VC-16)

Class: Protein modification

Member: Diphthine synthase, gene dphB (AF_0381), UniProt O29866, EC 2.1.1.98
  2-[(3S)-amino-3-carboxypropyl]-L-histidyl-[translation elongation factor 2] + 3 S-adenosyl-L-methionine = diphthine-[translation elongation factor 2] + 3 S-adenosyl-L-homocysteine + 3 H(+) [RHEA:36415]
  Function: S-adenosyl-L-methionine-dependent methyltransferase that catalyzes the trimethylation of the amino group of the modified target histidine residue in translation elongation factor 2 (EF-2), to form an intermediate called diphthine. The three successive methylation reactions represent the second step of diphthamide biosynthesis.
  Evidence for the pathway: by sequence model
